MIR941-3 (Homo sapiens): relations recorded in Comparative Toxicogenomics Database

MIR941-3 is affected by sodium arsenite [PMID 34032870].